WIPI2 (WD repeat domain, phosphoinositide interacting 2)
Signalling relations curated in SPIKE. Organism: Homo sapiens.

- Interacts with: DNAJB1 (IP) [PMID 20562859]; FLNC (IP) [PMID 20562859]; BTBD8 (IP) [PMID 20562859]; PFKP (IP) [PMID 20562859]; Isolation Membrane [PMID 20505359]; NUDC (IP) [PMID 20562859]; GCN1 (IP) [PMID 20562859]; DNM2 (IP) [PMID 20562859]; RNF216 (Y2H) [PMID 16169070]; COPS6 (Y2H) [PMID 16169070]; PI3P [PMID 20505359]; STRN4 (Y2H) [PMID 16169070]